XAGE2 (X antigen family, member 2)
Signalling relations curated in SPIKE. Organism: Homo sapiens.

Interacts with: EHMT2 (IP) [PMID 16189514]